# Pegnartograstim (USAN/INN)
KEGG drug D05389

## Properties
  Type: Peptide
  Sequence: MAPTYRASSL PQSFLLKSLE QVRKIQGDGA ALQEKLCATY KLCHPEELVL LGHSLGIPWA PLSSCPSQAL QLAGCLSQLH SGLFLYQGLL QALEGISPEL GPTLDTLQLD VADFATTIWQ QMEELGMAPA LQPTQGAMPA FASAFQRRAG GVLVASHLQS FLEVSYRVLR HLAQP (Disulfide bridge: 37-43, 65-75)

## Efficacy
  Antineoplastic, Immunomodulator

## Targets
  CSF3R (GCSFR, CD114)

## Pathways of the targets
  Cytokine-cytokine receptor interaction (hsa04060)
  JAK-STAT signaling pathway (hsa04630)

## Class
  Immunological agent
  DG01753  Colony stimulating factor
  DG01781  Granulocyte colony stimulating factor (G-CSF)

## Classification
  Drug groups > Immunological agent > DG01753  Colony stimulating factor > DG01781  Granulocyte colony stimulating factor (G-CSF)
  Target-based classification of drugs > Signaling molecules and receptors > Cytokine receptors > CSF and other factor receptors > CSF3R (GCSFR, CD114)

## Comment
  see Nartograstim
  Parenteral adjuvant to anticancer chemotherapy

## Cross-references
  CAS: 204565-76-4
  PubChem: 47207065
